Tetrahydrofolate interconversion in Hyphomicrobium methylovorum

Class: One-carbon metabolism

Member: Serine hydroxymethyltransferase, gene glyA, UniProt P34895, EC 2.1.2.1
  (6R)-5,10-methylene-5,6,7,8-tetrahydrofolate + glycine + H2O = (6S)-5,6,7,8-tetrahydrofolate + L-serine [RHEA:15481]
  Cofactors: pyridoxal 5'-phosphate
  Location: Cytoplasm
  Function: Catalyzes the reversible interconversion of serine and glycine with tetrahydrofolate (THF) serving as the one-carbon carrier. This reaction serves as the major source of one-carbon groups required for the biosynthesis of purines, thymidylate, methionine, and other important biomolecules. Also exhibits THF-independent aldolase activity toward beta-hydroxyamino acids, producing glycine and aldehydes, via a retro-aldol mechanism.
  Evidence for the pathway: by sequence model
